ModelSEED biochemistry: reactions without an EC number (Primary Database) (part 22 of 108)

21104 reactions.

NADP + O2 + ferribactin => H2O + NADPH + H+ + Pyoverdine I
  unnamed reaction, rxn40919; MetaCyc RXN-11129; not balanced as written (MI:C:-1/H:-4/N:-1|CI:-1)
3 Ca2+ + Aequorins <=> Aequorin-dioxetanone
  unnamed reaction, rxn40920; MetaCyc RXN-18874
H2O + (2E)-7-carboxy-4-methyl-5-oxohept-2-enoyl-CoA <=> (3R)-7-carboxy-3-hydroxy-4-methyl-5-oxoheptanoyl-CoA
  unnamed reaction, rxn40921; dG'0 -0.6 +/- 0.4 kcal/mol (eQuilibrator); MetaCyc RXN-19802
Donor-H2 + 3,8-dihydroxy-urolithin <=> H2O + Acceptor + 3-hydroxy-urolithin
  unnamed reaction, rxn40923; MetaCyc RXN-19224; not balanced as written (CPDFORMERROR)
1-phenyl-3-(3-C-glucosyl-2,4,6-trihydroxyphenyl)propane-1,3-dione <=> H2O + 2 H+ + 6-C-glucosyl chrysin
  unnamed reaction, rxn40925; MetaCyc RXN-14088
ATP + 3-methylarginine + cytosinine <=> ADP + Phosphate + H+ + demethylarginomycin
  unnamed reaction, rxn40926; dG'0 -5.1 +/- 0.5 kcal/mol (eQuilibrator); MetaCyc RXN-15931
ATP + L-Leucine + demethylblasticidin S <=> ADP + Phosphate + H+ + L-leucyl-demethyl-blasticidin S
  unnamed reaction, rxn40928; MetaCyc RXN-15937
4 ATP + 4 S-Adenosyl-L-methionine + 2 L-Cysteine + 2 L-Valine + 2 QXC-D-Ser-L-Ala-NRPS <=> 4 PPi + 4 AMP + 8 H+ + 2 ACP + triostin A dithiol
  unnamed reaction, rxn40929; MetaCyc RXN-17157; not balanced as written (MI:C:-62/H:-88/N:-26/O:-22/R:-2/S:-4|CI:-4)
S-Adenosyl-L-methionine + desmethyl-dehydro-griseofulvin <=> S-Adenosyl-homocysteine + H+ + Dehydrogriseofulvin
  unnamed reaction, rxn40938; MetaCyc RXN-16538
H2O + S-Adenosyl-L-methionine + 12-ethyl-71-hydroxy-8-propylbacteriochlorophyllide c <=> L-Methionine + H+ + 5'-Deoxyadenosine + 12-ethyl-71,71-dihydroxy-8-propylbacteriochlorophyllide c
  unnamed reaction, rxn40940; MetaCyc RXN-18420
UDP-xylose + geranyl beta-D-glucopyranoside <=> UDP + H+ + geranyl 6-O-beta-D-xylopyranosyl-beta-D-glucopyranoside
  geranyl beta-D-glucopyranoside 6-O-xylosyltransferase, rxn40942; dG'0 -3.8 +/- 0.5 kcal/mol (eQuilibrator); MetaCyc RXN-16940
S-fenclorimyl-L-cysteine <=> H+ + Dehydroalanine + 6-chloro-2-phenyl-4-sulfanylpyrimidine
  unnamed reaction, rxn40947; MetaCyc RXN-19584
O2 + (+)-delta-Cadinene + Reduced flavin <=> H2O + H+ + Flavin + 8-hydroxy-(+)-delta-cadinene
  unnamed reaction, rxn40948; MetaCyc RXN-9045
O2 + cis-4-Hydroxy-D-proline + Donor-H2 <=> 2 H2O + H+ + 1-Pyrroline-4-hydroxy-2-carboxylate + Acceptor
  unnamed reaction, rxn40950; MetaCyc RXN-8003; not balanced as written (CPDFORMERROR)
O2 + 9-Methylthiononanaldoxime + Reduced flavin <=> H2O + H+ + Flavin + 9-methylthiononanonitrile oxide
  unnamed reaction, rxn40952; MetaCyc RXN-11419
O2 + Reduced flavin + Thalianol <=> H2O + H+ + Flavin + 7beta-hydroxythalianol
  unnamed reaction, rxn40955; MetaCyc RXN-9631
ATP + H+ + 17-(4-hydroxyphenyl)heptadecanoate <=> PPi + 17-(4-hydroxyphenyl)heptadecanoyl adenylate
  unnamed reaction, rxn40956; MetaCyc RXN-17213; Rhea 49364, 49365, 49366, 49367
galacturonate <=> D-Galacturonate
  unnamed reaction, rxn40958; dG'0 0.6 +/- 0.3 kcal/mol (eQuilibrator); MetaCyc RXN-16514
Spermidine + S-Adenosylmethioninamine <=> 2 H+ + 5-Methylthioadenosine + N4-aminopropylspermidine
  unnamed reaction, rxn40959; MetaCyc RXN-15864; Rhea 42876, 42877, 42878, 42879
Reduced flavin + ferric biliverdine-IX alpha <=> Biliverdin + Fe+2 + Flavin
  unnamed reaction, rxn40960; MetaCyc RXN-18344
O2 + Reduced flavin + (10bS, 4aR)-normaritidine <=> 2 H2O + H+ + Crinine + Flavin
  unnamed reaction, rxn40965; MetaCyc RXN-18134
O2 + N-Hydroxy-L-phenylalanine + Reduced flavin <=> H2O + H+ + Flavin + N,N-Dihydroxy-L-phenylalanine
  phenylalanine N-hydroxylase, rxn40967; MetaCyc RXN-12067
O2 + H+ + HBr + FADH2 + Bmp1-monobromopyrrole-2-carboxylate <=> 2 H2O + FAD + Bmp1-dibromopyrrole-2-carboxylate
  unnamed reaction, rxn40968; MetaCyc RXN-19095
NADPH + O2 + 3 H+ + HBr + 3-bromo-4-hydroxybenzoate => 2 H2O + NADP + CO2 + 2,4-Dibromophenol
  unnamed reaction, rxn40969; MetaCyc RXN-19062; Rhea 56356, 56357, 56358, 56359
dGTP + 2 Hydrogen oxide => H2O + H+ + 8-oxo-7,8-dihydro-2'-dGTP
  unnamed reaction, rxn40973; MetaCyc RXN-11410
3 H2O + Enterobactin => 3 H+ + 3 2,3-Dihydroxy-N-benzoyl-L-serine
  enterobactin hydrolase, rxn40974; MetaCyc RXN0-1661; Rhea 28018, 28019, 28020, 28021
DPG + Protein-Histidines <=> H+ + 3-Phosphoglycerate + PTSH-PHOSPHORYLATED
  unnamed reaction, rxn40975; MetaCyc RXN-15511, RXN-17276
4,4'-diaponeurosporen-1,1-diol <=> H2O + 4,4'-Diaponeurosporen-4-al
  unnamed reaction, rxn40979; MetaCyc RXN-19154
H2O + mRNAs <=> ssRNA-with-3phosphate + ssRNA-with-5OH
  unnamed reaction, rxn40980; MetaCyc RXN0-4701; not balanced as written (CPDFORMERROR)
NADPH + O2 + H+ + O-aminobenzaldehyde => 2 H2O + NADP + 2,1-benzoxazole
  unnamed reaction, rxn40981; MetaCyc RXN-15188
H+ + RH + Hypochlorous acid <=> H2O + Chlorides
  chloride peroxygenase, rxn40982; MetaCyc RXN-11817; not balanced as written (CI:-1)
Octanoyl-CoA + 2-oxoglutarate-dehydrogenase-E2-lipoyl-c <=> CoA + H+ + a-2-oxoglutarate-dehydrogenase-E2-protei
  unnamed reaction, rxn40983; MetaCyc RXN-14958
NAD + 2 3-mercaptopropanoic acid <=> NADH + H+ + 3,3'-disulfanediyldipropannoate
  unnamed reaction, rxn40984; dG'0 5.3 +/- 0.5 kcal/mol (eQuilibrator); MetaCyc RXN-15365
2 H+ + 2 Malonyl-CoA + Anthranilyl-CoA => 3 CoA + 3 CO2 + 2-methyl-4-hydroxyquinoline
  unnamed reaction, rxn40985; MetaCyc RXN-15021
H2O + 4N-2mthio-5oxo-3Spyrrolidine-2-COOH-HlmE <=> H+ + ACP + 4-amino-2-(methanethioyl)-5-oxo-3-sulfanylpyrrolidine-2-carboxylate
  unnamed reaction, rxn40987; MetaCyc RXN-16878; not balanced as written (MI:C:-3/H:-3/N:-1/O:-1/R:-1|CI:-1)
H2O + Deoxy-MupW-Product + 9-Hydroxynonanoyl-ACP <=> H+ + 2 ACP + deoxypseudomonate B
  unnamed reaction, rxn40988; MetaCyc RXN-19866; not balanced as written (MI:C:-6/H:-8/N:-2/O:-2/R:-2|CI:-4)
H2O + myristoylated pyoverdine intermediate <=> H+ + Myristic acid + pyoverdine biosynthetic intermediate
  unnamed reaction, rxn40989; MetaCyc RXN-16727; not balanced as written (MI:C:-43/H:-77/N:-14/O:-18/R:1)
H+ + Geranylgeranyl diphosphate + bacteriochlorophyllide b <=> PPi + geranylgeranyl bacteriochlorophyllide b
  unnamed reaction, rxn40990; MetaCyc RXN-17480
7(8),7'(8')-tetrahydroisojusticidin B => Matairesinol
  unnamed reaction, rxn40991; MetaCyc RXN-19422; not balanced as written (MI:C:1/H:-2)
O2 + Reduced flavin + N-hydroxyhomomethionine <=> H2O + H+ + Flavin + N,N-dihydroxyhomomethionine
  unnamed reaction, rxn40992; MetaCyc RXN-13015
Starch <=> Linear-Malto-Oligosaccharides
  unnamed reaction, rxn40994; MetaCyc RXN-15908; not balanced as written (CPDFORMERROR)
O2 + Reduced flavin + ent-cassa-12,15-dien-2beta-ol <=> 2 H2O + H+ + Flavin + ent-cassa-12,15-dien-2-one
  unnamed reaction, rxn40995; MetaCyc RXN-18941
Ribose <=> D-Ribose
  unnamed reaction, rxn40996; dG'0 0.7 +/- 0.1 kcal/mol (openTECR); MetaCyc RXN-14882
H2O + NAD + syringaldehyde => NADH + 2 H+ + Syringic acid
  unnamed reaction, rxn40999; dG'0 -8.3 +/- 0.4 kcal/mol (eQuilibrator); MetaCyc RXN-15855
O2 + Reduced flavin + 30-oxo-beta-amyrin <=> H2O + 2 H+ + Flavin + 11-deoxoglycyrrhetinate
  unnamed reaction, rxn41000; MetaCyc RXN-19713
S-Adenosyl-L-methionine + (S)-Scoulerine <=> S-Adenosyl-homocysteine + H+ + (S)-2-methylscoulerine
  unnamed reaction, rxn41001; MetaCyc RXN-19238
O2 + O-Methylandrocymbine <=> H2O + H+ + N-Formyldemecolcine
  unnamed reaction, rxn41006; MetaCyc RXN-13556
NAD + CoA + Long-Chain-Aldehydes <=> NADH + H+ + Long-Chain-Acyl-CoAs
  long-chain acyl-CoA reductase, rxn41007; MetaCyc RXN-13273
dTDP-3,4-dioxo-2,6-dideoxy-D-glucose => H+ + dTDP + Maltol
  unnamed reaction, rxn41013; MetaCyc RXN-15234
11-deoxoglycyrrhetinate => 3-beta-hydroxyglycyrrhetinate
  unnamed reaction, rxn41016; MetaCyc RXN-13496; not balanced as written (MI:H:-2/O:1)
PPi + 1-(5-O-phospho-beta-D-ribofuranosyl)-5-(sulfanylcarbonyl)pyridin-1-ium-3-carbonyl adenylate => ATP + H+ + PCTMN
  unnamed reaction, rxn41017; MetaCyc RXN-19047; Rhea 54772, 54773, 54774, 54775
H2O + O2 + CoA + 2-trans,5-cis-tetradecadienoyl-CoA => Acetyl-CoA + H2O2 + (3Z)-Dodecenoyl-CoA
  unnamed reaction, rxn41018; MetaCyc RXN-14577
CoA + H+ + Palmitoyl-ACP <=> Palmitoyl-CoA + ACP
  unnamed reaction, rxn41020; MetaCyc RXN3O-9780; not balanced as written (CI:-1)
O2 + 2 H+ + 2 FERROCYTOCHROME-B5 + CPD-17284 <=> 2 H2O + 2 FERRICYTOCHROME-B5 + CPD-17282
  arachidonate delta17 desaturase, rxn41022; MetaCyc RXN-12755
3-Dehydro-6-deoxoteasterone + Acceptor <=> (22R,23R)-22,23-Dihydroxy-campest-4-en-3-one + Donor-H2
  unnamed reaction, rxn41025; MetaCyc RXN-11534; not balanced as written (CPDFORMERROR)
2 H+ + Nitrous oxide + 2 e- <=> H2O + N2
  unnamed reaction, rxn41027; MetaCyc RXN-13581; not balanced as written (MI:R:-2|CI:-2)
ATP + Sucrose <=> ADP + H+ + alpha-D-glucopyranosyl-(1&harr,2)-beta-D-fructofuranoside 6-phosphate
  unnamed reaction, rxn41029; dG'0 -3.8 +/- 1.5 kcal/mol (dGPredictor); MetaCyc RXN-15343
ATP + BCCP-monomers + (R)-beta-lysine <=> PPi + AMP + H+ + EF-P-lysyl-lysine
  unnamed reaction, rxn41031; MetaCyc RXN0-6999
H2O + ATP + L-Glutamine + Cobyrinate <=> ADP + Phosphate + L-Glutamate + 2 H+ + cob(II)yrinate c-monoamide
  unnamed reaction, rxn41032; MetaCyc RXN-14256; Rhea 34547, 34548, 34549, 34550; not balanced as written (MI:-:6/H:-1|CI:-2)
O2 + 2 H+ + Long-Chain-Acyl-ACPs + Reduced-flavodoxins <=> H2O + Oxidized-flavodoxins + 7-Hydroxyacyl-acyl-carrier-proteins
  unnamed reaction, rxn41035; MetaCyc RXN-13835; not balanced as written (CI:-2)
NH3 + H+ + chromopyrrolate => N-[2-(carboxylatoamino)-1,2-bis(1H-indol-3-yl)ethyl]carbamate
  unnamed reaction, rxn41038; MetaCyc RXN-18168; Rhea 51040, 51041, 51042, 51043
1-Palmitoylglycerol 3-phosphate + (Z)-11-octadecenoic acyl-CoA <=> CoA + 1-palmitoyl-2-(11Z-octadecenoyl)-sn-glycerol-3-phosphate
  unnamed reaction, rxn41042; dG'0 -0.3 +/- 0.6 kcal/mol (eQuilibrator); MetaCyc RXN-17010
O2 + Reduced flavin + (3R, 7S)-12-OH-JA-Ile <=> 2 H2O + H+ + Flavin + (+)-7-epi-12-oxojasmonoyl-L-isoleucine
  unnamed reaction, rxn41043; MetaCyc RXN-18479
(2R,4S,5R)-2,4,5-trihydroxyhexanal <=> 3,6-dideoxy-D-ribo-hexose
  unnamed reaction, rxn41045; dG'0 0.0 +/- 0.0 kcal/mol (eQuilibrator); MetaCyc RXN-15219
O2 + H+ + (E)-6-(3,4-dihydroxystyryl)-3,4-dihydroxy-2H-pyran-2-one => 4-[(E)-2-(3,4-dihydroxyphenyl)ethenyl]-1,7-dihydroxy-2,3,5-trioxabicyclo[2.2.2]oct-7-en-6-one
  unnamed reaction, rxn41047; MetaCyc RXN-19087
S-Adenosyl-L-methionine + Choline-trimethylamine-lyase <=> L-Methionine + 5'-Deoxyadenosine + Activated-choline-trimethylamine-lyase
  unnamed reaction, rxn41048; MetaCyc RXN-16470; not balanced as written (CPDFORMERROR)
H2O + a partially deacetylated poly-beta-1,6-N-acetyl-D-glucosamine I <=> a partially deacetylated poly-beta-1,6-N-acetyl-D-glucosamine (fragment 1) + a partially deacetylated poly-beta-1,6-N-acetyl-D-glucosamine (fragment 2)
  unnamed reaction, rxn41050; MetaCyc RXN-19793
Deoxypumiloside => D-Glucose + Camptothecin
  unnamed reaction, rxn41051; MetaCyc RXN-14036; not balanced as written (MI:O:2)
Donor-H2 + (2E6E,10E,14E,18E,22E)-lycopahexaene <=> Acceptor + (2E,6E,10E,14E,18E)-lycopapentaene
  unnamed reaction, rxn41054; MetaCyc RXN-19161; not balanced as written (CPDFORMERROR)
H+ + 3-hydroxy-cis-D7-tetraecenoyl-ACPs <=> H2O + Trans-D2-cis-D7-tetradecenoyl-ACPs
  unnamed reaction, rxn41055; MetaCyc RXN-10656; not balanced as written (CI:-1)
AcDMPT-PhsA + L-Alanyl-PhsB <=> H+ + ACP
  unnamed reaction, rxn41057; MetaCyc RXN-17192; not balanced as written (MI:C:-26/H:-44/N:-6/O:-14/P:-2/R:-3/S:-1|CI:-1)
Octanoyl-CoA + L-Cysteine-Desulfurases <=> CoA + Octanoylated-PqsC
  unnamed reaction, rxn41059; MetaCyc RXN-17708
NADPH + O2 + H+ + lyngbyatoxin A => H2O + NADP + lyngbyatoxin B
  unnamed reaction, rxn41060; MetaCyc RXN-17005
H2O + D-erythro-D-gluco-octose alpha-1,8-bisphosphate <=> Phosphate + D-erythro-D-gluco-octose alpha-1-phosphate
  unnamed reaction, rxn41066; dG'0 -3.5 +/- 1.5 kcal/mol (dGPredictor); MetaCyc RXN-15794
ATP + GTP => PPi + pppGp(2'-5')A
  unnamed reaction, rxn41069; MetaCyc RXN-15539
ATP + H+ + Arachidic acid <=> PPi + (arachidoyl)adenylate
  unnamed reaction, rxn41070; MetaCyc RXN-17218; Rhea 59192, 59193, 59194, 59195
Donor-H2 + 3,9-dihydroxy-urolithin <=> H2O + Acceptor + 3-hydroxy-urolithin
  unnamed reaction, rxn41071; MetaCyc RXN-19218; not balanced as written (CPDFORMERROR)
ACP + (L-prolyl)adenylate <=> AMP + H+ + PltL-L-proline
  unnamed reaction, rxn41072; MetaCyc RXN-19080; not balanced as written (MI:-:-1/C:3/H:5/N:1/O:1/R:1|CI:3)
PROT-CYS + Protein-Tyrosines <=> 3 H+ + copper-complexed cysteinyltyrosyl radical
  unnamed reaction, rxn41074; MetaCyc RXN-16451; not balanced as written (CI:3)
ETR-Quinols + 2 Oxidized-ferredoxins <=> 2 H+ + ETR-Quinones + 2 Reduced-ferredoxins
  unnamed reaction, rxn41077; MetaCyc RXN-18578
Acetyl-CoA + 16:1-delta9-CoA <=> CoA + 3-oxo-(11Z)-octadecenoyl-CoA
  unnamed reaction, rxn41078; dG'0 7.4 +/- 0.4 kcal/mol (eQuilibrator); MetaCyc RXN-17787
L-Glutamate + formyl hopane <=> 2-Oxoglutarate + 35-aminobacteriohopane-32,33,34-triol
  unnamed reaction, rxn41079; dG'0 -0.3 +/- 0.5 kcal/mol (eQuilibrator); MetaCyc RXN-13533
H2O + RNASE-II-DEGRADATION-SUBSTRATE-MRNA <=> Nucleoside-Monophosphates
  Ribonuclease II, rxn41080; MetaCyc 3.1.13.1-RXN; not balanced as written (CPDFORMERROR)
NADP + (5E)-5-(2-hydroxyethylidene)-4-(hydroxymethyl)furan-2-one <=> NADPH + H+ + Patulin
  patuliin synthase, rxn41082; MetaCyc RXN-15485
H2O + 6-Gly-Glc-Protopanaxatriol-ginsenosides <=> Monosaccharides + 6-Glc-Protopanaxatriol-ginsenosides
  unnamed reaction, rxn41084; MetaCyc RXN-14624; not balanced as written (CPDFORMERROR)
e- + Cytochromes-C-Oxidized <=> Cytochromes-C-Reduced
  unnamed reaction, rxn41086; MetaCyc RXN-15815, RXN-15828, RXN-15831, RXN-15833, RXN-15953, RXN-15987; not balanced as written (MI:R:-1|CI:-1)
9 NADPH + 8 H+ + Isobutyryl-CoA + 2 Malonyl-acyl-carrierprotein- <=> 5 H2O + 9 NADP + CoA + 2 ACP + 8-Methyl-6-nonenoic acid
  unnamed reaction, rxn41088; MetaCyc RXN-8926
L-2-amino-8-hydroxyoctanoate => L-2-aminooctanedioate
  unnamed reaction, rxn41089; MetaCyc RXN-16674; not balanced as written (MI:H:-3/O:1|CI:-1)
2 H+ + Betaine aldehyde + 2 e- <=> Choline
  unnamed reaction, rxn41096; MetaCyc RXN-17758; not balanced as written (MI:R:-2|CI:-2)
Cx-SAM + 5-HYDROXYU34-TRNA <=> S-Adenosyl-homocysteine + H+ + 5-oxyacetylU34-tRNA
  unnamed reaction, rxn41097; MetaCyc RXN0-7067
H+ + diethylamine N-oxide => Acetaldehyde + Ethylamine
  diethylamine-N-oxide acetaldehyde-lyase, rxn41100; MetaCyc RXN-13594
O2 + Kaurenal + Reduced flavin <=> H2O + 2 H+ + Kaurenic acid + Flavin
  ent-kaur-16-ene,NADPH:oxygen oxidoreductase (hydroxylating), rxn41106; MetaCyc RXN-7580; also called ent-kaurenal 19-hydroxylase
NADPH + O2 + H+ + 12,13-DHOA => H2O + NADP + 12,13,17-trihydroxyoctadeca-9-enoate
  unnamed reaction, rxn41108; MetaCyc RXN-12135
O2 + 3-hydroxy-4-keto-beta,beta-carotene + Donor-H2 <=> H2O + Acceptor + 3,4'-dihydroxy-4-keto-beta,beta-carotene
  unnamed reaction, rxn41109; MetaCyc RXN-18970; not balanced as written (CPDFORMERROR)
H2O + indole-3-acetohydroximoyl-cysteinylglycine <=> Glycine + S-(Indolylmethylthiohydroximoyl)-L-cysteine
  unnamed reaction, rxn41115; dG'0 -2.4 +/- 0.6 kcal/mol (eQuilibrator); MetaCyc RXN-19594
Malonyl-CoA + Long-Chain-Acyl-CoAs <=> CoA + CO2 + VERY-LONG-CHAIN-FATTY-ACYL-COA
  fatty acid elongation, rxn41116; MetaCyc RXN-1026; not balanced as written (MI:C:8/H:19/O:-1|CI:1)
Acetyl-CoA + 4-trans-undecenoyl-CoA <=> CoA + 6-trans-3-oxo-tridecenoyl-CoA
  unnamed reaction, rxn41118; dG'0 7.4 +/- 0.4 kcal/mol (eQuilibrator); MetaCyc RXN-14788
Acceptor + R,R-threo-hydrobupropion <=> Bupropion + Donor-H2
  unnamed reaction, rxn41119; MetaCyc RXN66-182; not balanced as written (CPDFORMERROR)
NAD-P-OR-NOP + oryzalexin D <=> H+ + Oryzalexin A + NADH-P-OR-NOP
  oryzalexin A/C synthase, rxn41121; MetaCyc RXN-15464
H2O + 3,15-acetyl-deoxynivalenol <=> Acetate + H+ + 15-ADON
  3,15-acetyldeoxynivalenol 3-esterase, rxn41122; MetaCyc RXN-17046
O2 + (S)-cis-N-methylstylopine + Reduced flavin <=> H2O + 2 H+ + Protopine + Flavin
  unnamed reaction, rxn41123; MetaCyc RXN-8180
Glycine + CPD-17926 <=> D-Alanine + a nascent peptidoglycan with (L-alanyl-gamma-D-glutamyl-meso-2,6-diaminopimeloyl-glycine) tetrapeptide
  unnamed reaction, rxn41125; MetaCyc RXN-16665
GTP + netilmicin <=> GDP + H+ + netilmycin 2''-phosphate
  unnamed reaction, rxn41126; dG'0 4.4 +/- 0.6 kcal/mol (eQuilibrator); MetaCyc RXN-16737
H2O2 + Decylubiquinol => 2 H2O + Decylubiquinone
  unnamed reaction, rxn41132; MetaCyc RXN-19777
C-glucosyl-2-hydroxyflavanone <=> H2O + Isovitexin
  unnamed reaction, rxn41133; MetaCyc RXN-14076
O2 + Genkwanin + Reduced flavin <=> H2O + H+ + Flavin + 5,6-dihydroxy-2-(4-hydroxyphenyl)-7-methoxy-4H-1-benzopyran-4-one
  unnamed reaction, rxn41137; MetaCyc RXN-14748
O2 + 2 H+ + 2 Reduced-ferredoxins + (25S)-26-hydroxycholesterol <=> 2 H2O + 2 Oxidized-ferredoxins + (25S)-26-oxocholesterol
  unnamed reaction, rxn41141; MetaCyc RXN-17653
H2O + 1-Alkenylglycerophosphoethanolamines <=> H+ + Aminoethanol + 1-Alkenyl-phosphoglycerol
  unnamed reaction, rxn41142; MetaCyc RXN-17740
Catharanthine => Strictosidine aglycone
  unnamed reaction, rxn41145; MetaCyc RXN-18626; not balanced as written (MI:H:-1/O:-2|CI:-1)
UDP-glucose + 2-Hydroxylamino-4,6-dinitrotoluene => UDP + H+ + 2-HADNT O-glucoside
  2-hydroxylamino-4,6-dinitrotoluene 2-O-glucosyltransferase, rxn41146; MetaCyc RXN-9743
H2O + All-trans-Retinyl-Esters <=> Retinol + Fatty-Acids
  all-trans retinyl-ester hydrolase, rxn41148; MetaCyc RXN-12575
NADPH + O2 + CMP-5'-3-(aminopropyl)phosphonate => H2O + NADP + CMP-5'-N-hydroxy-3-(aminopropyl)phosphonate
  unnamed reaction, rxn41149; MetaCyc RXN-15079
H2O + Enterobactin => H+ + (2,3-dihydroxybenzoylserine)3
  unnamed reaction, rxn41151; MetaCyc RXN-14477; Rhea 60384, 60385, 60386, 60387
(3R)-hydroxy-(11Z,17Z)-14R-hydroxy-icosa-11,17-dienoyl-CoA <=> H2O + (2E,11Z,17Z)-14R-hydroxy-icosa-11,17-trienoyl-CoA
  unnamed reaction, rxn41154; dG'0 0.6 +/- 0.4 kcal/mol (eQuilibrator); MetaCyc RXN-16155
NADPH + H+ + (-)-Maackiain <=> NADP + 7,2'-dihydroxy-4',5'-methylenedioxyisoflavan
  maackiain reductase, rxn41156; MetaCyc RXN-16256
O2 + 4 Eugeniin => 2 H2O + 2 cornusiin E
  unnamed reaction, rxn41158; MetaCyc RXN-8720
2 ATP + L-Serine + L-Phenylalanine => 2 ADP + 2 Phosphate + 2 H+ + 3-benzyl-6-(hydroxymethyl)-DKP
  unnamed reaction, rxn41159; MetaCyc RXN-15678
H2O + 4-(4-hydroxy-3-methoxyphenyl)-tetrahydro-3H-furo[3,4-c]furan-1-one <=> H+ + 5-(4-hydroxy-3-methoxyphenyl)-4-(hydroxymethyl)oxolane-3-carboxylate
  unnamed reaction, rxn41161; MetaCyc RXN-19413
O2 + 6-Deoxocathasterone + Reduced flavin <=> H2O + H+ + Flavin + 6-Deoxotyphasterol
  unnamed reaction, rxn41163; MetaCyc RXN-11052
2-(3-{3-[(1E)-prop-1-en-1-yl]oxiran-2-yl}oxiran-2-yl)-5,6-dihydro-1H-pyridin-2-ol => H2O + H+ + 2-(3-{3-[(1E)-prop-1-en-1-yl]oxiran-2-yl}oxiran-2-yl)-5,6-dihydropyridine
  unnamed reaction, rxn41164; MetaCyc RXN-18633
O2 + 2 H+ + 26-Hydroxycholesterol + 2 Reduced-ferredoxins <=> 2 H2O + 2 Oxidized-ferredoxins + (25R)-26-oxocholesterol
  unnamed reaction, rxn41165; MetaCyc RXN-17657
H2O + Cyclic-Phosphate-Terminated-RNAs <=> H+ + 3-Prime-Phosphate-Terminated-RNAs
  unnamed reaction, rxn41167; MetaCyc RXN-17911
2 H2O + 2 NAD + 2 O2 + 2 CoA + 9-cis, 11-trans-octadecadienoyl-CoA => 2 NADH + 2 Acetyl-CoA + 2 H2O2 + 2 H+ + 5-cis, 7-trans-tetradecadienoyl-CoA
  unnamed reaction, rxn41168; MetaCyc RXN-14795
alpha-D-Ribose 5-phosphate <=> 5-O-phosphono-beta-D-ribofuranose
  unnamed reaction, rxn41170; dG'0 0.0 +/- 0.0 kcal/mol (eQuilibrator); MetaCyc RXN-15345
O2 + H+ + 4alpha-formyl-stigmasta-7,24(241)-dien-3beta-ol + 2 FERROCYTOCHROME-B5 <=> H2O + 4alpha-carboxy-stigmasta-7,24(241)-dien-3beta-ol + 2 FERRICYTOCHROME-B5
  unnamed reaction, rxn41175; MetaCyc RXN-11937
O2 + 2-Oxoglutarate + 2R-3R-Dihydroflavonols <=> H2O + CO2 + Succinate + H+ + Flavonols
  unnamed reaction, rxn41176; MetaCyc RXN-17679; Rhea 21088, 21089, 21090, 21091
CELLULOSE + 2 L-1-PHOSPHATIDYL-ETHANOLAMINE <=> 2 1,2-Diacyl-sn-glycerol + phosphoethanolamine-cellulose
  unnamed reaction, rxn41182; MetaCyc RXN-19630
ATP + H+ + Thi-S <=> PPi
  unnamed reaction, rxn41183; MetaCyc RXN-18700; not balanced as written (MI:C:-14/H:-19/N:-7/O:-9/P:-1/R:-1)
S-Adenosyl-L-methionine + desmethyl-dehydro-dechlorogriseofulvin <=> S-Adenosyl-homocysteine + H+ + dechloro-dehydrogriseofulvin
  unnamed reaction, rxn41187; MetaCyc RXN-16545
L-Cysteine + Acceptor + 2-cyano-6-hydroxybenzothiazole <=> NH3 + Donor-H2 + (4R)-2-(6-hydroxy-1,3-benzothiazol-2-yl)-4,5-dihydro-1,3-thiazole-4-carboxylate
  unnamed reaction, rxn41188; MetaCyc RXN-18839; not balanced as written (CPDFORMERROR)
H2O + Cellulose-D-glucono-1-5-lactone <=> H+ + Cellulose-D-Gluconate
  unnamed reaction, rxn41189; MetaCyc RXN-18077
THIOHYDROXIMATE-O-SULFATES <=> Sulfate + S + Nitriles
  unnamed reaction, rxn41191; MetaCyc RXN-8136
O2 + Reduced flavin + prochaetoglobosin I <=> H2O + H+ + Flavin + prochaetoglobosin IV
  prochaetoglobosin I oxygenase, rxn41193; MetaCyc RXN-16185
CPD-17926 + CPD-17931 <=> D-Alanine + a nascent peptidoglycan with L,D cross links (meso-diaminopimelate containing)
  unnamed reaction, rxn41194; MetaCyc RXN-16660
NAD + 3-(7'-Methylthio)heptylmalate <=> NADH + H+ + 3-carboxy-10-(methylsulfanyl)-2-oxodecanoate
  unnamed reaction, rxn41195; dG'0 6.4 +/- 0.3 kcal/mol (eQuilibrator); MetaCyc RXN-18200
H2O + NAD + (-)-DCA-L => NADH + 2 H+ + (-)-DCA-C
  unnamed reaction, rxn41197; dG'0 -8.6 +/- 0.4 kcal/mol (eQuilibrator); MetaCyc RXN-15819
H+ + 15-demethoxy-epsilon-rhodomycinone => CO2 + 15-decarboxymethyl-epsilon-rhodomycinone
  unnamed reaction, rxn41198; MetaCyc RXN-14866
H2O + epoxypheophorbide a <=> Red chlorophyll catabolite
  unnamed reaction, rxn41199; MetaCyc RXN-17253
Glc-GalNAc-P-Gro-P-ManNAc-GlcNAc-PP-undecaprenol + UDP-GalNAc <=> H+ + UMP + (1-O-phosphoryl-N-acetyl-beta-D-galactosaminyl)-(1->6)-beta-D-glucosyl-(1->3)-(1-O-phosphoryl-N-acetyl-beta-D-galactosaminyl)-sn-glycerophospho-4-O-N-acetyl-beta-D-mannosaminyl-(1->4)-N-acetyl-alpha-D-glucosaminyl-diphospho-ditrans,octacis-undecaprenol
  unnamed reaction, rxn41201; MetaCyc RXN-18059
H2O + NAD + D-Xylose => NADH + 2 H+ + D-xylonate
  unnamed reaction, rxn41205; MetaCyc RXN-14022
Acyl-[acyl-carrier protein] + 1-octadecanoyl-sn-glycerol 3-phosphate <=> ACP + 1-Stearoyl-L-Phosphatidate
  unnamed reaction, rxn41206; MetaCyc RXN-16067; not balanced as written (MI:C:9/H:17/N:2/O:7/P:1|CI:-2)
H+ + (2S,3R)-2-[(2-aminophenyl)amino]-3-carboxy-3-oxopropanoate => CO2 + 3-[(2-aminophenyl)amino]-2-oxopropanoate
  unnamed reaction, rxn41207; MetaCyc RXN-17152
2 H+ + 5-10-Methylenetetrahydrofolate + 2 e- <=> 5-Methyltetrahydrofolate
  unnamed reaction, rxn41208; MetaCyc RXN-15764; not balanced as written (MI:R:-2|CI:-2)
H+ + Betalamic acid + 5,6-Indolinediol + Acceptor <=> H2O + 2-Descarboxy-betanidin + Donor-H2
  unnamed reaction, rxn41209; MetaCyc RXN-8625; not balanced as written (CPDFORMERROR)
NADH + H+ + 3-oxo-(7Z)-tetradecenoyl-CoA <=> NAD + (S)-3-hydroxy-(7Z)-tetradecenoyl-CoA
  unnamed reaction, rxn41212; dG'0 -6.4 +/- 0.3 kcal/mol (eQuilibrator); MetaCyc RXN-17794
ATP + Citrate + N4-acetyl-N4-hydroxy-1-aminopropane <=> PPi + AMP + H+ + (citryl)-N-(3-aminopropyl)-N-hydroxyacetamide
  unnamed reaction, rxn41215; dG'0 -7.6 +/- 0.7 kcal/mol (eQuilibrator); MetaCyc RXN-684
D-Glucose => Amylotriose
  unnamed reaction, rxn41218; MetaCyc RXN-12391; not balanced as written (MI:C:-12/H:-20/O:-10)
O2 + 2 H+ + beta-Carotene + 2 Reduced-ferredoxins <=> H2O + beta-Cryptoxanthin + 2 Oxidized-ferredoxins
  CrtZ, rxn41219; MetaCyc RXN-8025
GTP + Protein-Histidines <=> PPi + H+ + RNA-Ligase-L-histidine-guanylate
  unnamed reaction, rxn41220; MetaCyc RXN-17935
Ternatin C5 + 1-O-coumaroyl-beta-D-glucose <=> D-Glucose + H+ + ternatin C3
  unnamed reaction, rxn41225; MetaCyc RXN-14496
ATP + CoA + (E)-hexadec-2-enoic acid <=> PPi + AMP + (2E)-Hexadecenoyl-CoA
  unnamed reaction, rxn41228; dG'0 -2.8 +/- 0.4 kcal/mol (eQuilibrator); MetaCyc RXN-19751; Rhea 36139, 36140, 36141, 36142
UDP-glucose + 19-O-beta-D-glucopyranosyl steviol <=> UDP + H+ + 13-O-beta-sophorosyl-steviol
  steviolmonoside 2'-O-UDP glucosyltransferase, rxn41229; MetaCyc RXN-13513; Rhea 61740, 61741, 61742, 61743
H2O + Celloheptaose => D-Glucose + Maltohexaose
  unnamed reaction, rxn41233; dG'0 -3.2 +/- 0.4 kcal/mol (eQuilibrator); MetaCyc RXN-14283
beta-Ocimene + Acceptor + hemigossypolone <=> HH1 + Donor-H2
  unnamed reaction, rxn41237; MetaCyc RXN-9179; not balanced as written (CPDFORMERROR)
Palmitoyl-CoA + ACYL-SN-GLYCEROL-3P <=> CoA + 2-Palmitoyl-L-Phosphatidate
  unnamed reaction, rxn41238; MetaCyc RXN-16032
3 H2O + Acceptor + TusA-L-cysteine-S-thiosulfonates <=> 3 H+ + 2 Sulfite + Donor-H2 + L-Cysteine-Desulfurases
  unnamed reaction, rxn41240; MetaCyc RXN-17802; not balanced as written (CPDFORMERROR)
O2 + Echinenone + Donor-H2 <=> H2O + Acceptor + 4'-hydroxyechinenone
  unnamed reaction, rxn41242; MetaCyc RXN-18964; not balanced as written (CPDFORMERROR)
3 ATP + 3 Glycine + Fe+3 + 3 N5-acetyl-N5-hydroxy-L-ornithine <=> 3 H2O + 3 PPi + 3 AMP + 6 H+ + Ferrichrome
  unnamed reaction, rxn41243; MetaCyc RXN-15983
O2 + Myxocoxanthin + Donor-H2 <=> H2O + Acceptor + hydroxydeoxyflexixanthin
  unnamed reaction, rxn41247; MetaCyc RXN-19180; not balanced as written (CPDFORMERROR)
(galactosaminyl)2-N,N'-diacetylbacillosaminyl-alpha1-diphospho-di-trans,octa-cis-undecaprenol + Protein-L-serines <=> H+ + tritrans,heptacis-Undecaprenyl diphosphate + Protein-trisaccharide-L-ser
  oligosaccharide transferase to O-glycosylate proteins, rxn41251; MetaCyc RXN-13317
S-Adenosyl-L-methionine + 4-hydroxy-2,2'-bipyrrole-5-carbaldehyde <=> S-Adenosyl-homocysteine + H+ + 4-methoxy-2,2'-bipyrrole-5-carbaldehyde
  unnamed reaction, rxn41254; MetaCyc RXN-15786
Acetyl-CoA + (9Z)-tetradecenol <=> CoA + (9Z)-tetradecen-1-yl acetate
  unnamed reaction, rxn41258; dG'0 0.1 +/- 0.6 kcal/mol (eQuilibrator); MetaCyc RXN-16554
ATP + alpha-Ribazole <=> ADP + H+ + alpha-Ribazole 5'-phosphate
  unnamed reaction, rxn41259; dG'0 -3.8 +/- 1.5 kcal/mol (dGPredictor); MetaCyc RXN-19372
H2O + 8 H+ + 9 Malonyl-CoA + Propanoyl-ACP <=> 9 CoA + 9 CO2 + ACP + 3,5,7,9,11,13,15,17,19-nonaoxohenicosanoate
  unnamed reaction, rxn41260; MetaCyc RXN-16843; not balanced as written (MI:C:-3/H:-4/N:-1/O:-1/R:-1|CI:-2)
8-[(2S)-2-amino-2-carboxylatoethyl]-5-hydroxy-2H-1,4-benzothiazine-3-carboxylate + 7-[(2S)-2-amino-2-carboxylatoethyl]-5-hydroxy-2H-1,4-benzothiazine-3-carboxylate <=> pheomelanin
  unnamed reaction, rxn41262; MetaCyc RXN-18898; not balanced as written (MI:C:11/H:1/N:2/O:2/R:5/S:1)
ATP + CoA + 2-Me-Branched-234-Sat-FA <=> PPi + AMP + Multi-methyl-branched acyl-CoA
  unnamed reaction, rxn41264; MetaCyc RXN-21773, RXN66-483
Phytol + Menadione => H2O + Vitamin K1
  unnamed reaction, rxn41265; MetaCyc RXN-19670
2-S-cysteinyldopaquinone => H2O + H+ + 8-[(2S)-2-amino-2-carboxylatoethyl]-5-hydroxy-2H-1,4-benzothiazine-3-carboxylate
  unnamed reaction, rxn41266; MetaCyc RXN-18897
NAD + 3-(hydroxymethyl)-5-methylphenol <=> NADH + H+ + 3-hydroxy-5-methylbenzaldehyde
  unnamed reaction, rxn41268; dG'0 6.9 +/- 0.3 kcal/mol (eQuilibrator); MetaCyc RXN-16954
O2 + Reduced flavin + stellatic alcohol <=> 2 H2O + H+ + Flavin + stellatic aldehyde
  unnamed reaction, rxn41269; MetaCyc RXN-17163
2 Nitroxyl => H2O + Nitrous oxide
  unnamed reaction, rxn41272; MetaCyc RXN-16320
O2 + beta-Amyrin + Reduced flavin <=> H2O + H+ + Flavin + 12,13beta-epoxy-beta-amyrin
  beta-amyrin epoxidase, rxn41273; MetaCyc RXN-15383
H2O + CPD-19484 <=> H+ + CPD-19483
  unnamed reaction, rxn41275; MetaCyc RXN-18195
NADPH + O2 + H+ + Palmitoyl-CoA => H2O + NADP + 16-hydroxy-hexadecanoyl-CoA
  unnamed reaction, rxn41276; MetaCyc RXN-1061
2 NADPH + 2 H+ + Myristoyl-CoA <=> 2 NADP + CoA + 1-tetradecanol
  unnamed reaction, rxn41284; dG'0 -5.3 +/- 0.6 kcal/mol (eQuilibrator); MetaCyc RXN-16562
H2O + Acetyl-CoA + CPD-19485 <=> CoA + H+ + CPD-19482
  unnamed reaction, rxn41285; MetaCyc RXN-18197
H2O + Dihydromonacolin L => H+ + dihydromonacolin L acid
  unnamed reaction, rxn41288; dG'0 -7.7 +/- 0.8 kcal/mol (eQuilibrator); MetaCyc RXN-15691
O2 + Teasterone + Reduced flavin <=> H2O + H+ + Flavin + 7-Oxateasterone
  unnamed reaction, rxn41289; MetaCyc RXN-11537
UDPglucuronate + beta-D-GlcA-(1->4)-beta-D-Glc-DolP <=> UDP + H+ + beta-D-GlcA-(1->4)-beta-D-GlcA-(1->4)-beta-D-Glc-DolP
  unnamed reaction, rxn41290; dG'0 -1.3 +/- 0.6 kcal/mol (eQuilibrator); MetaCyc RXN-16598
Ala-Val + (2S,3S,7R)-2,3-diamino-8-(1-carbamoyl-2-iminoimidazolidin-4-yl)-7-hydroxyoctanoate <=> H2O + H+ + 6-dehydroguadinomine B
  unnamed reaction, rxn41293; MetaCyc RXN-16901
L-Proline + ETR-Quinones <=> H+ + 1-Pyrroline-5-carboxylate + ETR-Quinols
  unnamed reaction, rxn41295; MetaCyc RXN-14903
2 Isopentenyldiphosphate + 3 DMAPP => 4 PPi + pendp
  geranylfarnesyl diphosphate synthase, rxn41297; MetaCyc RXN-17084
O2 + 2-Oxoglutarate + 2S-Flavanones <=> CO2 + Succinate + 2R-3R-Dihydroflavonols
  unnamed reaction, rxn41298; MetaCyc 1.14.11.9-RXN; Rhea 18621, 18622, 18623, 18624
1,3,5-triazine-2,4,6(1H,3H,5H)-trione <=> Cyanuric acid
  unnamed reaction, rxn41299; dG'0 0.0 +/- 0.0 kcal/mol (eQuilibrator); MetaCyc RXN-18157
S-Adenosyl-L-methionine + 8-amino-8-demethylriboflavin <=> S-Adenosyl-homocysteine + H+ + 8-demethyl-8-(methylamino)riboflavin
  unnamed reaction, rxn41301; MetaCyc RXN-18505; Rhea 53416, 53417, 53418, 53419
2 prop-2-enethial <=> 2-vinyl-[4H]-1,3-dithin
  unnamed reaction, rxn41302; MetaCyc RXN-16197
Caffeate + hn <=> (2Z)-3-(3,4-dihydroxyphenyl)prop-2-enoic acid
  unnamed reaction, rxn41305; MetaCyc RXN-8336
CPD-187 + L-Amino-Acids <=> 2-Oxo-carboxylates + (2S,4S)-4-amino-2-hydroxy-2-methylpentanedioic acid
  HMOG transaminase, rxn41307; MetaCyc RXN-16958
NADH + O2 + H+ + Zeaxanthin => H2O + NAD + Caloxanthin
  unnamed reaction, rxn41308; MetaCyc RXN-14016
H+ + 3-carboxy-7-(methylsulfanyl)-2-oxoheptanoate => CO2 + 2-Oxo-7-methylthioheptanoic acid
  unnamed reaction, rxn41309; MetaCyc RXN-18207
S-(4-hydroxy-1-methylpentanyl)-L-cysteine <=> Dehydroalanine + 3-mercapto-3-methyl-1-butanol
  unnamed reaction, rxn41310; MetaCyc RXN-19546
H+ + Thiocyanate + 4-Hydroxy-benzylalcohol => H2O + 4-hydroxybenzyl isothiocyanate
  unnamed reaction, rxn41312; MetaCyc RXN-18766
NADPH + O2 + Dichloroacetate => NADP + 2 H+ + 2 Cl- + Oxalate
  unnamed reaction, rxn41313; MetaCyc RXN-9152
O2 + Typhasterol + Reduced flavin <=> H2O + H+ + Flavin + Castasterone
  unnamed reaction, rxn41315; MetaCyc RXN-719
D-tagatofuranose <=> D-Tagatose
  unnamed reaction, rxn41316; dG'0 -1.4 +/- 0.4 kcal/mol (eQuilibrator); MetaCyc RXN-14810
H2O + UDP-N-acetylmuramoyl-L-Ala-D-gamma-Glu-6-carboxy-L-Lys-D-Ala <=> D-Alanine + UDP-N-acetylmuramoyl-L-alanyl-D-gamma-glutamyl-meso-2-6-diaminopimelate
  unnamed reaction, rxn41317; dG'0 -2.1 +/- 0.7 kcal/mol (eQuilibrator); MetaCyc RXN0-2061
(S)-pyrethrolone + (1R,3R)-chrysanthemoyl CoA <=> CoA + Pyrethrin I
  unnamed reaction, rxn41319; dG'0 0.2 +/- 0.6 kcal/mol (eQuilibrator); MetaCyc RXN-12678; Rhea 60744, 60745, 60746, 60747
5,6-Epoxy-18R-HEPE + Donor-H2 <=> Resolvin E2 + Acceptor
  unnamed reaction, rxn41320; MetaCyc RXN66-520; not balanced as written (CPDFORMERROR)
Divinylprotochlorophyllide + Acceptor <=> chlorophyll c2 + Donor-H2
  unnamed reaction, rxn41322; MetaCyc RXN-17487; not balanced as written (CPDFORMERROR)
Acetyl-CoA + 8-oxo-trans-neoxanthin <=> CoA + (3'S,5'R,6'R)-3'-acetoxy-5,6-epoxy-3,5'-dihydroxy-6',7'-didehydro-5,6,7,8,5',6'-hexahydro-beta,beta-caroten-8-one
  unnamed reaction, rxn41324; MetaCyc RXN-19196
O2 + H+ + 3-chloro-4-(2-amino-3-chlorophenyl)pyrrole + NADH-P-OR-NOP <=> H2O + NAD-P-OR-NOP + N-[2-chloro-6-(4-chloro-1H-pyrrol-3-yl)phenyl]hydroxylamine
  unnamed reaction, rxn41326; MetaCyc RXN-15032
L-Rhamnulose <=> CPD-16567
  unnamed reaction, rxn41328; dG'0 -0.4 +/- 0.2 kcal/mol (eQuilibrator); MetaCyc RXN-15356
H+ + beta-glucose-1,6-diphosphate + Protein-L-Aspartates <=> beta-D-Glucose 6-phosphate + Phosphorylated-beta-phosphoglucomutase
  unnamed reaction, rxn41330; MetaCyc RXN-16996
H2O + GSH + L-Selenocysteine + Acceptor <=> Sulfate + H+ + S-Glutathionyl-L-cysteine + Donor-H2
  unnamed reaction, rxn41332; MetaCyc GSCYSSYN-RXN; not balanced as written (CPDFORMERROR)
S-Adenosyl-L-methionine + Lathosterol <=> S-Adenosyl-homocysteine + H+ + Lophenol
  unnamed reaction, rxn41333; MetaCyc RXN-4287
H2O + Beta-D-Fructofuranosides <=> beta-D-Fructose + Glycosides
  unnamed reaction, rxn41334; MetaCyc RXN-9985; not balanced as written (CPDFORMERROR)
CDP-ribitol + Rbo5P-bGalNAc-13-bGlucNAc-14-Man6P-R <=> CMP + H+ + Rbo5P-Rbo5P-GalNAc-GlucNAc-Man6P-R
  unnamed reaction, rxn41335; MetaCyc RXN-19401
3,6-dideoxy-L-arabino-hexose <=> aldehydo-3,6-dideoxy-L-arabino-hexose
  unnamed reaction, rxn41339; dG'0 0.0 +/- 0.0 kcal/mol (eQuilibrator); MetaCyc RXN-15221
Campestanol + Acceptor <=> 5alpha-Campestan-3-one + Donor-H2
  unnamed reaction, rxn41340; MetaCyc RXN-712; not balanced as written (CPDFORMERROR)
Acceptor + 2,4-dihydroxyquinoline <=> 4-Hydroxy-2-quinolone + Donor-H2
  unnamed reaction, rxn41341; MetaCyc RXN-12951, RXN-12952; not balanced as written (CPDFORMERROR)
C-glucosyl-2-hydroxyflavanone <=> 6-C-glucosyl-2-hydroxynaringenin
  unnamed reaction, rxn41342; MetaCyc RXN-18753
ACP + Long-chain-fatty-acyl-AMPs <=> AMP + H+
  unnamed reaction, rxn41344; MetaCyc RXN-18532; not balanced as written (MI:C:-24/H:-45/N:-2/O:-8/P:-1/R:-2/S:-1|CI:2)
H2O + RNA-3-Adenosine-23-Cyclophosphate <=> H+ + RNA-3prime-Adenosine-3prime-P
  unnamed reaction, rxn41345; MetaCyc RXN-19931
UDP-glucose + Esculetin => UDP + H+ + Esculin
  unnamed reaction, rxn41347; dG'0 -18.4 +/- 0.5 kcal/mol (eQuilibrator); MetaCyc RXN-14182
O2 + Torulene => H2O + 4-ketotorulene
  unnamed reaction, rxn41349; MetaCyc RXN-8217